2-(all-trans-nonaprenyl)benzene-1,4-diol (cpd34656) in ModelSEED biochemistry

formula C51H78O2, charge 0, mass 723.176; SMILES CC(C)=CCC/C(C)=C/CC/C(C)=C/CC/C(C)=C/CC/C(C)=C/CC/C(C)=C/CC/C(C)=C/CC/C(C)=C/CC/C(C)=C/Cc1cc(O)ccc1O; InChIKey PZRKHNNLPWSLFO-XWEAJCOCSA-N

Synonyms: 2-nonaprenyl-4-hydroxyphenol

MetaCyc CPD-16523

Formed in:
- NADPH + O2 + H+ + 2-nonaprenylphenol => H2O + NADP + 2-(all-trans-nonaprenyl)benzene-1,4-diol (rxn40906)
Consumed in:
- S-Adenosyl-L-methionine + 2-(all-trans-nonaprenyl)benzene-1,4-diol <=> S-Adenosyl-homocysteine + H+ + 2-Methyl-6-solanyl-1,4-benzoquinol (rxn43747)